# Decyl oleate
KEGG compound C20365

[Properties]
Formula: C28H54O2
Exact mass: 422.4124
Mol weight: 422.73

[Cross-references]
CAS: 3687-46-5
PubChem: 163312103
